A drug group

The drug group described above: Telaglenastat
KEGG drug group DG03094

Members:
* D11738  Telaglenastat (USAN/INN)
* D11739  Telaglenastat hydrochloride (USAN)
